furfural + NAD(+) + H2O = 2-furoate + NADH + 2 H(+)
Rhea reaction RHEA:76667

Left side:
- furfural: CHEBI:34768; formula C5H4O2, charge 0; SMILES O=Cc1ccco1
- NAD(+) [NAD(1−)]: CHEBI:57540; formula C21H26N7O14P2, charge -1; SMILES NC(=O)c1ccc[n+]([C@@H]2O[C@H](COP(=O)([O-])OP(=O)([O-])OC[C@H]3O[C@@H](n4cnc5c(N)ncnc54)[C@H](O)[C@@H]3O)[C@@H](O)[C@H]2O)c1
- H2O [water]: CHEBI:15377; formula H2O, charge 0; SMILES O
Right side:
- 2-furoate: CHEBI:16739; formula C5H3O3, charge -1; SMILES O=C([O-])c1ccco1
- NADH [NADH(2−)]: CHEBI:57945; formula C21H27N7O14P2, charge -2; SMILES NC(=O)C1=CN([C@@H]2O[C@H](COP(=O)([O-])OP(=O)([O-])OC[C@H]3O[C@@H](n4cnc5c(N)ncnc54)[C@H](O)[C@@H]3O)[C@@H](O)[C@H]2O)C=CC1
- 2 x H(+) [hydron]: CHEBI:15378; formula H, charge 1; SMILES [H+]
Reaction SMILES (left to right): [H]C(=O)C1=CC=CO1.NC(=O)C1=CC=C[N+]([C@@H]2O[C@H](COP(=O)([O-])OP(=O)([O-])OC[C@H]3O[C@@H](N4C=NC5=C4N=CN=C5N)[C@H](O)[C@@H]3O)[C@@H](O)[C@H]2O)=C1.[H]O[H]>>O=C([O-])C1=CC=CO1.NC(=O)C1=CN([C@@H]2O[C@H](COP(=O)([O-])OP(=O)([O-])OC[C@H]3O[C@@H](N4C=NC5=C4N=CN=C5N)[C@H](O)[C@@H]3O)[C@@H](O)[C@H]2O)C=CC1.[H+].[H+]
Status: approved, chemically balanced.
Gene Ontology function: GO:0004029 aldehyde dehydrogenase (NAD+) activity
Specific form of: an aldehyde + NAD(+) + H2O = a carboxylate + NADH + 2 H(+) (RHEA:16185)

Enzymes curated in Swiss-Prot (1 proteins, 1 organisms):
- Escherichia coli (strain K12): puuC, Gamma-glutamyl-gamma-aminobutyraldehyde dehydrogenase (P23883; experimental; PMID:18668238)

Literature: PMID:18668238
